Olfr1065 (MGI:MGI:3030899)
Organism: Mus musculus
Type: Gene Ontology causal activity model

Annotated activities:
- Or8k27 acts causally upstream of or within G protein-coupled receptor signaling pathway [sequence alignment: PMID 14611657]
- Or8k27 acts causally upstream of or within sensory perception of smell [sequence alignment: PMID 14611657]
- Or8k27 has olfactory receptor activity [sequence alignment: PMID 14611657]
Other statements:
- Or8k27 (located in membrane) [sequence alignment: PMID 14611657]